MNXR153310: CDP-diacylglycerol synthetase (n-C18:0)

Reaction: CTP (MNXM1103718) + 3-(Phosphonooxy)-1,2-propanediyl dioctadecanoate (MNXM737489) = diphosphate (MNXM11) + H(+) (MNXM1) + CDP-1,2-dioctadecanoylglycerol (MNXM736453)
Mass and charge balanced.
Compounds:
- CTP (MNXM1103718; chebi:37563), C9H12N3O14P3, charge -4, SMILES NC1=NC(=O)N([C@@H]2O[C@H](COP(=O)([O-])OP(=O)([O-])OP(=O)([O-])[O-])[C@@H](O)[C@H]2O)C=C1
- 3-(Phosphonooxy)-1,2-propanediyl dioctadecanoate (MNXM737489; chebi:176709), C39H77O8P, charge 0, SMILES CCCCCCCCCCCCCCCCCC(=O)OCC(COP(=O)(O)O)OC(=O)CCCCCCCCCCCCCCCCC
- diphosphate (MNXM11; chebi:33019), HO7P2, charge -3, SMILES [H]OP(=O)([O-])OP(=O)([O-])[O-]
- H(+) (MNXM1; mnx:PROTON), H, charge 1, SMILES [H+]
- CDP-1,2-dioctadecanoylglycerol (MNXM736453; biggM:cdpdodecg), C48H87N3O15P2, charge -2, SMILES CCCCCCCCCCCCCCCCCC(=O)OCC(COP(=O)([O-])OP(=O)([O-])OCC1OC(N2C=CC(N)=NC2=O)C(O)C1O)OC(=O)CCCCCCCCCCCCCCCCC
EC numbers: 2.7.7.41 (phosphatidate cytidylyltransferase)

The same reaction in each source database:
- BiGG DASYN180 (CDP-diacylglycerol synthetase (n-C18:0)): CDP-1,2-dioctadecanoylglycerol + Diphosphate = CTP C9H12N3O14P3 + H+ + 1,2-dioctadecanoyl-sn-glycerol 3-phosphate
- VMH DASYN180: h + 1,2-dioctadecanoyl-sn-glycerol 3-phosphate + CTP => Diphosphate + CDP-1,2-dioctadecanoylglycerol
